Regulon: FapR regulon
Organism: Anoxybacillus flavithermus WK1
Source: RegPrecise 3
Regulator type: Transcription factor
Regulation mode: repressor
Size: 8 genes in 3 operons
Method: comparative genomics reconstruction; positions are relative to the first gene's start codon
Biological process: Fatty acid biosynthesis
Effector: Malonyl-CoA
Regulator family: FapR
Regulator locus tag: Aflv_1775
Regulog: FapR - Bacillales

Regulated operons:
Operon fapR-plsX-fabD-fabG-acpA
  Site: ctaTTAGTACCtAGTA at 34 (score 4.6)
  fapR (Aflv_1775): Transcriptional regulator of fatty acid biosynthesis
  plsX (Aflv_1774): Fatty acid/phospholipid synthesis protein
  fabD (Aflv_1773): Malonyl CoA-acyl carrier protein transacylase (EC 2.3.1.39)
  fabG (Aflv_1772): 3-oxoacyl-[acyl-carrier protein] reductase (EC 1.1.1.100)
  acpA (Aflv_1771): Acyl carrier protein
Operon fabHA-fabF
  Site: AAATTAGTACCAAGTA at -23 (score 4.9)
  fabHA (Aflv_2140): 3-oxoacyl-[acyl-carrier-protein] synthase, KASIII (EC 2.3.1.41)
  fabF (Aflv_2139): 3-oxoacyl-[acyl-carrier-protein] synthase, KASII (EC 2.3.1.41)
Operon fabI
  Site: TACTAGGTTCTAATAA at -45 (score 4)
  fabI (Aflv_2107): Enoyl-[acyl-carrier-protein] reductase [NADH] (EC 1.3.1.9)
